Pathway figure: Nanotechnology for research and treatment of the intestine
Paper: Nanotechnology for research and treatment of the intestine. Yanquan Fei, et al. J Nanobiotechnology. 2022;20:430. PMC9523975, F6

Caption: Therapeutic mechanisms of nanomaterials in the intestine. A In the intestine of IBD patients, inflammatory regions accumulate large amounts of ROS produced by goblet cells (H2O2, O2·−, ·OH, 1O2). This signal activates Toll-like receptor-mediated NF-κB signaling pathway. At the same time, macrophages produce large amounts of TNF-α and activate more monocytes as well as Th1 cells, resulting in large levels of pro-inflammatory factors IL-1β, IL-6, IFN-γ, TNF-α. Nanomaterials with antioxidant effect remove overexpressed ROS and convert them into water and oxygen. Meanwhile, the nano drug delivery system can release anti-inflammatory drugs in a targeted position, which inhibit TNF-α expression and induce Treg cells, Th2 cells to secrete IL-10, IL-25, TGF-β and other anti-inflammatory factors to relieve inflammation. B Mucosal damage is a sign of the intestinal tract in IBD patients. When goblet cells secrete insufficient amounts of AMP, MUC, the mucosal layer border is thinned or gapped. Pathogenic bacteria and their product LPS cross the mucosal barrier to induce an innate immune response. Immune cells such as dendritic cells produce pro-inflammatory factors IFN-γ and IL-6 in response to the inflammatory environment, resulting in mislocalization and reduced expression of tight junction proteins, further weakening the function of the intestinal mucosal barrier. Related functional nanomaterials or drug delivery systems increase the relative abundance of probiotics and contribute to the recovery of the mucosa and mucus layer by upregulating the expression of tight junction proteins (ZO-1, Occludin, Claudin). IL-1β interleukin-1β, IL-6 interleukin-6, ΝF-κB nuclear factor-κB, TNF-α tumour necrosis factor α, IL-10 interleukin-10, IL-25 interleukin-25, AMP antimicrobial peptide, MUC mucin, IFN-γ interferon-γ, TGF-β transforming growth factor-β
